Organism: Homo sapiens
Source: GPCRdb, family

Members (10):
- GABBR1, GABBR2, GRM1, GRM2, GRM3, GRM4, GRM5, GRM6, GRM7, GRM8

Category: Amino acid receptors